7,8-dihydroneopterin 2',3'-cyclic phosphate phosphodiesterase
Rhea reaction RHEA:35799

Enzyme classification: EC 3.1.4.56, 7,8-dihydroneopterin 2',3'-cyclic phosphate phosphodiesterase
Equation: 7,8-dihydroneopterin 2',3'-cyclic phosphate + H2O = 7,8-dihydroneopterin 3'-phosphate + H(+)
Left side:
- 7,8-dihydroneopterin 2',3'-cyclic phosphate [7,8-dihydro-D-neopterin 2',3'-cyclic phosphate(1−)]: CHEBI:58854; formula C9H11N5O6P, charge -1; SMILES Nc1nc2c(c(=O)[nH]1)N=C([C@H](O)[C@H]1COP(=O)([O-])O1)CN2
- H2O [water]: CHEBI:15377; formula H2O, charge 0; SMILES O
Right side:
- 7,8-dihydroneopterin 3'-phosphate [7,8-dihydroneopterin 3'-phosphate(2−)]: CHEBI:58762; formula C9H12N5O7P, charge -2; SMILES Nc1nc2c(c(=O)[nH]1)N=C([C@H](O)[C@H](O)COP(=O)([O-])[O-])CN2
- H(+) [hydron]: CHEBI:15378; formula H, charge 1; SMILES [H+]
Reaction SMILES (left to right): NC1=NC2=C(N=C([C@H](O)[C@H]3COP(=O)([O-])O3)CN2)C(=O)N1.[H]O[H]>>NC1=NC2=C(N=C([C@H](O)[C@H](O)COP(=O)([O-])[O-])CN2)C(=O)N1.[H+]
Status: approved, chemically balanced.
Gene Ontology function: GO:0044688 7,8-dihydro-D-neopterin 2',3'-cyclic phosphate phosphodiesterase activity
Cross-references: MetaCyc RXN-12356; KEGG R10344

Enzymes curated in Swiss-Prot (1 proteins, 1 organisms):
- Methanocaldococcus jannaschii (strain ATCC 43067 / DSM 2661 / JAL-1 / JCM 10045 / NBRC 100440) (Methanococcus jannaschii): mptB, Dihydroneopterin 2',3'-cyclic phosphate phosphodiesterase (Q58247; experimental; PMID:19746965)

Literature: PMID:19746965
